Potassium-transporting ATPase alpha chain 1 (gene ATP4A, UniProt P20648, HMDBP01459, locus 19q13.1); also called Gastric H(+)/K(+) ATPase subunit alpha, Proton pump

Organism: Homo sapiens
Type: enzyme
EC: 7.2.2.19
Location: Membrane; Multi-pass membrane protein
General function: Involved in ATP binding
Specific function: Catalyzes the hydrolysis of ATP coupled with the exchange of H(+) and K(+) ions across the plasma membrane. Responsible for acid production in the stomach.
Domains: Hydrolase (PF00702), E1-E2_ATPase (PF00122), Cation_ATPase_C (PF00689), Cation_ATPase_N (PF00690), H-K_ATPase_N (PF09040)

Pathways:
Betazole Action Pathway (SMP00736); Cimetidine Action Pathway (SMP00232); Collecting duct acid secretion (map04966); Esomeprazole Action Pathway (SMP00225); Esomeprazole Metabolism Pathway (SMP00612); Famotidine Action Pathway (SMP00231); Gastric Acid Production (SMP00589); Gastric acid secretion (map04971); Lafutidine H2-Antihistamine Action (SMP51038); Lansoprazole Action Pathway (SMP00227); Lansoprazole Metabolism Pathway (SMP00614); Metiamide Action Pathway (SMP00735); Nizatidine Action Pathway (SMP00233); Omeprazole Action Pathway (SMP00226); Omeprazole Metabolism Pathway (SMP00613); Oxidative phosphorylation (map00190); Pantoprazole Action Pathway (SMP00228); Pantoprazole Metabolism Pathway (SMP00615); Pirenzepine Action Pathway (SMP00246); Rabeprazole Action Pathway (SMP00229); Rabeprazole Metabolism Pathway (SMP00616); Ranitidine Action Pathway (SMP00230); Roxatidine acetate Action Pathway (SMP00734)

Associated metabolites:
Adenosine triphosphate; Potassium; ADP; Phosphate; Water; Omeprazole; Lansoprazole; Rabeprazole; Pantoprazole; 5-Hydroxyomeprazole (PMID 19120905, 18679668, 18925391, 11752352); Hydroxylansoprazole (PMID 11693467, 9279507, 11752352); Esomeprazole (PMID 19606942, 18627213, 19210109, 11752352)

Gene Ontology:
Biological process: regulation of proton transport; pH reduction; ATP hydrolysis coupled proton transport; ATP biosynthetic process; response to drug
Cellular component: apical plasma membrane; integral to plasma membrane
Component: membrane; membrane part; intrinsic to membrane; integral to membrane; cell part
Function: cation binding; hydrogen:potassium-exchanging atpase activity; potassium-transporting atpase activity; potassium ion transmembrane transporter activity; transmembrane transporter activity; substrate-specific transmembrane transporter activity; ion transmembrane transporter activity; cation transmembrane transporter activity; inorganic cation transmembrane transporter activity; monovalent inorganic cation transmembrane transporter activity; atpase activity, coupled to transmembrane movement of ions; atpase activity, coupled to transmembrane movement of ions, phosphorylative mechanism; hydrolase activity, acting on acid anhydrides, catalyzing transmembrane movement of substances; ion binding; nucleoside binding; purine nucleoside binding; adenyl nucleotide binding; adenyl ribonucleotide binding; atp binding; magnesium ion binding; metal ion binding; binding; catalytic activity; hydrolase activity, acting on acid anhydrides; transporter activity; hydrolase activity
Molecular function: magnesium ion binding; ATP binding; hydrogen:potassium-exchanging ATPase activity
Process: atp biosynthetic process; metabolic process; nitrogen compound metabolic process; nucleotide metabolic process; nucleoside phosphate metabolic process; nucleobase, nucleoside and nucleotide metabolic process; nucleobase, nucleoside, nucleotide and nucleic acid metabolic process; cellular nitrogen compound metabolic process; energy coupled proton transport, against electrochemical gradient; atp hydrolysis coupled proton transport; purine nucleotide metabolic process; purine nucleotide biosynthetic process; purine nucleoside triphosphate biosynthetic process; purine ribonucleoside triphosphate biosynthetic process; establishment of localization; transport; monovalent inorganic cation transport; ion transport; cation transport; hydrogen transport; proton transport

References:
PMID 15057824, PMID 3036582, PMID 2160952, PMID 2176086